Pathway figure: Ubiquitin enzymes in the regulation of T cell-mediated autoimmunity
Paper: Ubiquitin enzymes in the regulation of immune responses. Petra Ebner, et al. Crit Rev Biochem Mol Biol. 2017 Jul 4;52(4):425-460. PMC5490640, F4
Text mining of the figure suggests these Homo sapiens genes: ICOS, CD28, AIRE, ZAP70, ITCH, RELA, STUB1, USP7, FOXP3, CYLD, SKP2

Caption: Ubiquitin enzymes in the regulation of T cell-mediated autoimmunity. (a) The transcription factor AIRE, crucial for central tolerance, controls expression of peripheral tissue antigens, which are required for the negative selection process. An involvement of the E3 ligase activity of AIRE has not been clarified. The E3 ligase TRAF6 indirectly controls AIRE expression via the canonical NF-κB pathway. (b) Peripheral tolerance ensures that self-reactive T cells enter an inactive state (anergy). The E3 ligases ITCH and CBL-B ubiquitinate PLCγ1 and the regulatory subunit of PI3K, p85. Lys 48-linked ubiquitination of PLCγ1 induces proteasomal degradation, whereas ubiquitination of PI3K blocks recruitment to CD28, both of which causes termination of TCR signaling. The E3 ligase GRAIL induces ubiquitination of the co-stimulatory molecule CD40 ligand, which induces its proteasomal degradation. The E3 ligases ROQUIN-1 and ROQUIN-2 control levels of ICOS by inducing ICOS mRNA decay. (c) Treg generation is controlled by the transcription factor FOXP3. The ubiquitin E3 ligase STUB1 directly ubiquitinates FOXP3 with Lys 48-linked ubiquitin chains, leading to proteasomal degradation, which can be counteracted by the DUB USP7. CBL-B and ITCH indirectly promote Treg generation by positively regulating FOXP3 expression. Contrarily, the SKP2-SCF complex as well as the DUB CYLD induce loss of FOXP3 expression via indirect effects. E3 ligases are indicated in red, DUBs in purple, and transcription factors in green (see color version of this figure at www.tandfonline.com/ibmg).
